Negative regulation mitosis entry by WEE1, which phosphorylates and inhibits CDK1 (Human).
Organism: Homo sapiens
Type: Gene Ontology causal activity model

Activities in causal order:
1. protein tyrosine kinase activity, enabled by WEE1 [direct assay: PMID 7743995]
   happens during: mitotic G2 phase [PMID 7743995]
   input: CDK1 [PMID 7743995]
   part of: negative regulation of G2/M transition of mitotic cell cycle [PMID 7743995]
   directly negatively regulates (-) step 2 (CDK1 cyclin-dependent protein serine/threonine kinase activity) [direct assay: PMID 7743995]
2. cyclin-dependent protein serine/threonine kinase activity, enabled by CDK1 (part of cyclin B1-CDK1 complex) [direct assay: PMID 2188730]
   input: LMNA [PMID 2188730]
   part of: mitotic nuclear membrane disassembly (part of G2/M transition of mitotic cell cycle) [PMID 2188730]
   directly negatively regulates (-) step 3 (LMNA structural constituent of nuclear lamina) [direct assay: PMID 2188730]
3. structural constituent of nuclear lamina, enabled by LMNA [direct assay: PMID 2188730]
   occurs in: nuclear lamina [PMID 2188730]
   part of: nuclear envelope organization [PMID 2188730]

Gene products: CDK1, LMNA, WEE1